Organism: Alkaliphilus metalliredigens (strain QYMF)

Sub-pathway: N-formimidoyl-L-glutamate from L-histidine
Step 1 of 3: Histidine ammonia-lyase, gene hutH (Amet_3149), UniProt A6TSX0, EC 4.3.1.3
  L-histidine = trans-urocanate + NH4(+) [RHEA:21232]
  Location: Cytoplasm
  Evidence for the pathway: by sequence model
Step 3 of 3: Imidazolonepropionase, gene hutI (Amet_3148), UniProt A6TSW9, EC 3.5.2.7
  4-imidazolone-5-propanoate + H2O = N-formimidoyl-L-glutamate [RHEA:23660]
  Cofactors: Zn(2+), Fe(3+)
  Location: Cytoplasm
  Evidence for the pathway: by sequence model

Pathway: L-histidine degradation into L-glutamate (amino-acid degradation) in Alkaliphilus metalliredigens (strain QYMF).
